HAUS8: pathway-derived functional interactions
Reactome functional interaction network. Organism: Homo sapiens.

- HAUS8 acts on [catalysis] RAB8A.
- HAUS8 is acted on by [activation] SEPTIN2.
- HAUS8 is acted on by [catalysis, same complex, shared input] PLK1.
- HAUS8 is functionally linked, without direction, to [same complex, shared input] AHI1, AJUBA, B9D1, B9D2, BORA, C2CD3, CC2D2A, CEP164, CEP83, CEP89, FBF1, HMMR, MARK4, MKS1, MZT1, MZT2A, MZT2B, NEDD1, NME7, NPHP1, NPHP4, NUMA1, RAB11A, RAB3IP, RPGRIP1L, SCLT1, TCTN1, TCTN2, TCTN3, TMEM216, TMEM67, TPX2, TTBK2, TUBG1, TUBG2, TUBGCP2, TUBGCP3, TUBGCP4, TUBGCP5, TUBGCP6.
- HAUS8 is functionally linked, without direction, to [same complex] ACTR1A, AKAP9, ALMS1, AURKA, CCP110, CDK1, CDK5RAP2, CEP131, CEP135, CEP152, CEP162, CEP192, CEP250, CEP290, CEP41, CEP43, CEP57, CEP63, CEP70, CEP72, CEP76, CEP78, CEP97, CETN2, CKAP5, CLASP1, CNTRL, CPAP, CSNK1D, CSNK1E, DCTN1, DCTN2, DCTN3, DYNC1H1, DYNC1I2, DYNLL1, HAUS1, HAUS2, HAUS3, HAUS4, HAUS5, HAUS6, HAUS7, HSP90AA1, IQCB1, KIF24, MAPRE1, NDE1, NEK2, NINL, ODF2, OFD1, PAFAH1B1, PCM1, PCNT, PLK4, PPP2R1A, PRKACA, PRKAR2B, SDCCAG8, SFI1, SSNA1, TUBA1A, TUBA4A, TUBB, TUBB4A, TUBB4B, YWHAE, YWHAG.